# Apg16L-Apg12-Apg5 complex

Organism: Mus musculus
Source: CORUM
Purification: coimmunoprecipitation;  mass spectrometry studies of complexes;  two hybrid;  affinity chromatography technologies
Reference: PMID 12665549

In conjunction with Apg12-Apg5, Apg16L associates with the autophagic isolation membrane for the duration of autophagosome formation.

Subunits (3):
- Atg12 (autophagy related 12): Ubiquitin-like protein ATG12
- Atg16l1 (autophagy related 16 like 1): Autophagy-related protein 16-1 
- Atg5 (autophagy related 5): Autophagy protein 5 

Functions: protein catabolic process in the vacuole
